iAM_Pk459: Lysine metabolism
Organism: Plasmodium knowlesi strain H
2 reactions.
The model file names no subsystems; reactions are grouped by the subsystem or pathway that their identifiers have in BiGG, VMH, KEGG or MetaCyc, so a group may be only a fragment of its pathway.

- 5-Aminopentanoate + 2-Oxoglutarate ⇌ L-Glutamate + 5-Oxopentanoate in the cytosol. 5-aminopentanoate:2-oxoglutarate aminotransferase (EC 2.6.1.48), no gene assigned.
- 6-Amino-2-oxohexanoate → Delta1-Piperideine-2-carboxylate + H2O in the cytosol. PPD2CSPp spontaneous cyclization reaction, no gene assigned.